Reaction catalysed:
- chorismate = 3-[(1-carboxyvinyl)-oxy]benzoate + H2O
Rhea reactions: chorismate = 3-[(1-carboxyvinyl)-oxy]benzoate + H2O (RHEA:40051)
Pathways recorded on its proteins:
- Quinol/quinone metabolism; menaquinone biosynthesis (3)

Swiss-Prot proteins (3 in 3 organisms):
- Campylobacter jejuni subsp. jejuni serotype O:23/36 (strain 81-176): mqnA (A1W0R9)
- Streptomyces coelicolor (strain ATCC BAA-471 / A3(2) / M145): mqnA (Q9L0T8)
- Thermus thermophilus (strain ATCC 27634 / DSM 579 / HB8): mqnA (Q5SK49)

This is EC 4.2.1.151, chorismate dehydratase.
Class: Lyases (EC 4.-.-.-) > Carbon-oxygen lyases (EC 4.2.-.-) > Hydro-lyases (EC 4.2.1.-)
Comments:
- The enzyme, found in several bacterial species, is part of the futalosine pathway for menaquinone biosynthesis.
